Organism: Klebsiella variicola (strain 342) (Klebsiella pneumoniae)

Sub-pathway: CoA from (R)-pantothenate
Step 1 of 5: Pantothenate kinase, gene coaA (KPK_5321), UniProt B5XYG3, EC 2.7.1.33
  (R)-pantothenate + ATP = (R)-4'-phosphopantothenate + ADP + H(+) [RHEA:16373]
  Location: Cytoplasm
  Evidence for the pathway: by sequence model
Step 4 of 5: Phosphopantetheine adenylyltransferase, gene coaD (KPK_0120), UniProt B5XTG9, EC 2.7.7.3
  (R)-4'-phosphopantetheine + ATP + H(+) = 3'-dephospho-CoA + diphosphate [RHEA:19801]
  Cofactors: Mg(2+)
  Location: Cytoplasm
  Evidence for the pathway: by sequence model

Pathway: coenzyme A biosynthesis (cofactor biosynthesis) in Klebsiella variicola (strain 342) (Klebsiella pneumoniae).
